Organism: Pseudomonas aeruginosa PAO1
Location: Cytoplasmic
General function: oxidation-reduction process, metabolic process
Specific function: acyl-CoA dehydrogenase activity, oxidoreductase activity, acting on the CH-CH group of donors, flavin adenine dinucleotide binding

Reactions
a 2,3,4-saturated fatty acyl CoA + an oxidized electron-transfer flavoprotein + H + => a trans-2-enoyl-CoA + a reduced electron-transfer flavoprotein
a 2,3,4-saturated fatty acyl CoA + an oxidized electron-transfer flavoprotein + H+ => a trans-2-enoyl-CoA + a reduced electron-transfer flavoprotein

Gene Ontology
Function: acyl-CoA dehydrogenase activity; oxidoreductase activity, acting on the CH-CH group of donors; flavin adenine dinucleotide binding
Process: oxidation-reduction process; metabolic process

Protein: probable acyl-CoA dehydrogenase (PA5020)